# GNB1-GNG2-PTH1R complex

Organism: Homo sapiens
Source: CORUM
Cell line: HEK293 cells
Purification: far western blotting
Reference: PMID 16099817

The G protein-coupled receptor for PTH-related protein (PTH1R) signals via many intracellular pathways.

Subunits (3):
- GNB1 (G protein subunit beta 1): Guanine nucleotide-binding protein G(I)/G(S)/G(T) subunit beta-1
- GNG2 (G protein subunit gamma 2): Guanine nucleotide-binding protein G(I)/G(S)/G(O) subunit gamma-2
- PTH1R (parathyroid hormone 1 receptor): Parathyroid hormone/parathyroid hormone-related peptide receptor

Synonyms: GNB1-GNG2-PTHR1 complex
Functions: parathyroid hormone receptor activity
